Cell Death in Disease: Mechanisms and Emerging Therapeutic Concepts
Cell Death in Disease: Mechanisms and Emerging Therapeutic Concepts. Richard S. Hotchkiss, et al. N Engl J Med. ;361(16):1570-1583. PMC3760419, Figure 4

There are two major pathways of apoptosis, i.e, the death receptor pathway which is mediated by activation of death receptors and the Bcl-2 regulated mitochondrial pathway which is mediated by noxious stimuli that ultimately lead to mitochondrial injury. Ligation of death receptors recruits the adaptor protein FADD (Fas associated death domain) via its death domain. FADD in turn recruits caspase-8 which ultimately activates caspase-3, the key ‘executioner’ caspase. c-FLIP can either inhibit or potentiate binding of FADD and caspase-8 depending upon its concentration. In the intrinsic pathway, pro-apoptotic BH3 proteins are activated by noxious stimuli which interact with and inhibit anti-apoptotic Bcl-2 or Bcl-xL. Thus, Bax and Bax are free to induce mitochondrial permeabilization with release of cytochrome-C which ultimately results in activation of caspase-9 (via the apoptosome). Caspase-9 then activates caspase-3. SMAC/DIABLO is also released following mitochondrial permeabilization and acts to block the action of IAPs (inhibitors of apoptosis protein) which inhibit caspase activation. Note that there is potential cross-talk between the 2 pathways which is mediated by tBid that is produced by caspase-8 mediated Bid cleavage. tBid acts to inhibit Bcl-2/Bcl-xL and to activate Bax and Bak. There is debate about whether pro-apoptotic BH3 molecules Bim, PUMA, etc. can act directly on Bax and Bak (indicated by the question mark) to induce mitochondrial permeability or whether they only act on Bcl-2/Bcl-xL.

Automatic matches of the figure's words to Homo sapiens gene names (unchecked): TNF, FAS, BAX, FADD, BID, LAP
